Text mining of the figure suggests these Homo sapiens genes: PTEN, BMPR1A, GHR, EGFR, TGFBR2, CBL, AFP, KRAS, AKT2, BAD, NEB

Caption: The PTEN signalling pathway was chosen from the pathways identified in the IPA analysis () for closer examination. The signalling pathway was outlined in IPA and the genes targeted by miRNA molecules are identified on the pathway alongside their targeting miRNA molecules (red unregulated in spermatogonia, green down-regulated in spermatogonia). Targets examined for gene and protein expression levels are colour coded according to their expression in gonocytes and spermatogonia, up-regulated molecules red, unchanged molecules yellow and down-regulated molecules green. In the PTEN pathway the expression of PTEN, AKT, ERK and MEK remained unchanged between gonocytes and spermatogonia while the expression of the growth receptor BMPR1a was significantly reduced in spermatongia when compared to gonocytes. The target protein Cyclin D1 is identified by blue highlighting.
Paper: A Unique Combination of Male Germ Cell miRNAs Coordinates Gonocyte Differentiation. Skye C. McIver, et al. PLoS One. 2012;7(4):e35553. PMC3334999, Figure 6
Pathway figure: Unique Combination of Male Germ Cell miRNAs Coordinates Gonocyte Differentiation
